# Delta(14)-sterol reductase (FK, UniProt Q9LDR4)

Organism: Arabidopsis thaliana
EC: 1.3.1.70

## Function
Reduces the C14=C15 double bond of 4,4-dimethyl-cholesta-8,14,24-trienol to produce 4,4-dimethyl-cholesta-8,24-dienol. Required for cell division and expansion and is involved in proper organization of the embryo.

## Reactions catalysed
4,4-Dimethylcholesta-8,14,24-trienol + NADPH + Hydrogen Ion => 4,4-Dimethyl-5a-cholesta-8,24-dien-3-b-ol + NADP
δ 8,14 -Sterol + NADPH + Hydrogen Ion => 4a-Methylfecosterol + NADP